# Protein kinase C gamma type (gene PRKCG, UniProt P05128, HMDBP12143); also called PKC-gamma

Organism: Bos taurus
EC: 2.7.11.13
Specific function: Calcium-activated, phospholipid- and diacylglycerol (DAG)-dependent serine/threonine-protein kinase that plays diverse roles in neuronal cells and eye tissues, such as regulation of the neuronal receptors GRIA4/GLUR4 and GRIN1/NMDAR1, modulation of receptors and neuronal functions related to sensitivity to opiates, pain and alcohol, mediation of synaptic function and cell survival after ischemia, and inhibition of gap junction activity after oxidative stress. Binds and phosphorylates GRIA4/GLUR4 glutamate receptor and regulates its function by increasing plasma membrane-associated GRIA4 expression. In primary cerebellar neurons treated with the agonist 3,5-dihyidroxyphenylglycine, functions downstream of the metabotropic glutamate receptor GRM5/MGLUR5 and phosphorylates GRIN1/NMDAR1 receptor which plays a key role in synaptic plasticity, synaptogenesis, excitotoxicity, memory acquisition and learning. May be involved in the regulation of hippocampal long-term potentiation (LTP), but may be not necessary for the process of synaptic plasticity. May be involved in desensitization of mu-type opioid receptor-mediated G-protein activation in the spinal cord, and may be critical for the development and/or maintenance of morphine-induced reinforcing effects in the limbic forebrain. May modulate the functionality of mu-type-opioid receptors by participating in a signaling pathway which leads to the phosphorylation and degradation of opioid receptors. May also contributes to chronic morphine-induced changes in nociceptive processing. Plays a role in neuropathic pain mechanisms and contributes to the maintenance of the allodynia pain produced by peripheral inflammation. Plays an important role in initial sensitivity and tolerance to ethanol, by mediating the behavioral effects of ethanol as well as the effects of this drug on the GABA(A) receptors. During and after cerebral ischemia modulate neurotransmission and cell survival in synaptic membranes, and is involved in insulin-induced inhibition of necrosis, an important mechanism for minimizing ischemic injury. Required for the elimination of multiple climbing fibers during innervation of Purkinje cells in developing cerebellum. Is activated in lens epithelial cells upon hydrogen peroxide treatment, and phosphorylates connexin-43 (GJA1/CX43), resulting in disassembly of GJA1 gap junction plaques and inhibition of gap junction activity which could provide a protective effect against oxidative stress. Phosphorylates p53/TP53 and promotes p53/TP53-dependent apoptosis in response to DNA damage. Involved in the phase resetting of the cerebral cortex circadian clock during temporally restricted feeding. Stabilizes the core clock component ARNTL/BMAL1 by interfering with its ubiquitination, thus suppressing its degradation, resulting in phase resetting of the cerebral cortex clock.
Domains: C2 (PF00168), C1_1 (PF00130), Pkinase (PF00069), Pkinase_C (PF00433)

## Associated metabolites
Diacylglycerol

## Pathways
African trypanosomiasis (map05143); Aldosterone synthesis and secretion (map04925); Aldosterone-regulated sodium reabsorption (map04960); Amoebiasis (map05146); Amphetamine addiction (map05031); Calcium signaling pathway (map04020); Chemical carcinogenesis - receptor activation (map05207); Choline metabolism in cancer (map05231); Cholinergic synapse (map04725); Circadian entrainment (map04713); Coronavirus disease - COVID-19 (map05171); Diabetic cardiomyopathy (map05415); Dopaminergic synapse (map04728); EGFR tyrosine kinase inhibitor resistance (map01521); Endocrine and other factor-regulated calcium reabsorption (map04961); ErbB signaling pathway (map04012); Fc gamma R-mediated phagocytosis (map04666); Focal adhesion (map04510); GABAergic synapse (map04727); Gap junction (map04540); Gastric acid secretion (map04971); Glioma (map05214); Glutamatergic synapse (map04724); GnRH secretion (map04929); Growth hormone synthesis, secretion and action (map04935); Hepatitis B (map05161); Hepatocellular carcinoma (map05225); HIF-1 signaling pathway (map04066); Human cytomegalovirus infection (map05163); Human immunodeficiency virus 1 infection (map05170); Inflammatory mediator regulation of TRP channels (map04750); Insulin secretion (map04911); Leukocyte transendothelial migration (map04670); Long-term depression (map04730); Long-term potentiation (map04720); MAPK signaling pathway (map04010); Melanogenesis (map04916); MicroRNAs in cancer (map05206); Morphine addiction (map05032); mTOR signaling pathway (map04150); Natural killer cell mediated cytotoxicity (map04650); Neutrophil extracellular trap formation (map04613); Non-small cell lung cancer (map05223); Oxytocin signaling pathway (map04921); Pancreatic secretion (map04972); Parathyroid hormone synthesis, secretion and action (map04928); Pathways of neurodegeneration - multiple diseases (map05022); Phosphatidylinositol signaling system (map04070); Proteoglycans in cancer (map05205); Rap1 signaling pathway (map04015); Ras signaling pathway (map04014); Retrograde endocannabinoid signaling (map04723); Salivary secretion (map04970); Serotonergic synapse (map04726); Sphingolipid signaling pathway (map04071); Spinocerebellar ataxia (map05017); Thyroid hormone signaling pathway (map04919); Thyroid hormone synthesis (map04918); Vascular smooth muscle contraction (map04270); VEGF signaling pathway (map04370); Wnt signaling pathway (map04310)

## Gene Ontology
Biological process: response to pain; negative regulation of neuron apoptotic process; negative regulation of protein ubiquitination; peptidyl-serine phosphorylation; rhythmic process; regulation of response to food; regulation of circadian rhythm; negative regulation of proteasomal protein catabolic process; response to morphine; intracellular signal transduction
Cellular component: cytosol; plasma membrane; dendrite; perinuclear region of cytoplasm; synapse
Molecular function: protein threonine kinase activity; protein serine/threonine kinase activity; protein serine kinase activity; zinc ion binding; ATP binding; calcium-dependent protein kinase C activity

## References
PMID 3755548, PMID 3045562